A KEGG ortholog group

[Pathways]
- Wnt signaling pathway (map04310)

This ortholog is WNT inhibitory factor 1.
KEGG ortholog K01691
Symbol: WIF1

[Genes in model organisms]
- Homo sapiens (human): WIF1
- Mus musculus (house mouse): Wif1
- Drosophila melanogaster (fruit fly): shf
- Rattus norvegicus (rat): Wif1
- Danio rerio (zebrafish): wif1
